Pathway: UMP biosynthesis via salvage pathway
Organism: Aliivibrio salmonicida (strain LFI1238) (Vibrio salmonicida (strain LFI1238))

Class: Pyrimidine metabolism

Sub-pathway: UMP from uracil
Step 1 of 1: Uracil phosphoribosyltransferase, gene upp (VSAL_I2389), UniProt B6EJU2, EC 2.4.2.9
  UMP + diphosphate = 5-phospho-alpha-D-ribose 1-diphosphate + uracil [RHEA:13017]
  Cofactors: Mg(2+)
  Regulation: Allosterically activated by GTP.
  Function: Catalyzes the conversion of uracil and 5-phospho-alpha-D-ribose 1-diphosphate (PRPP) to UMP and diphosphate.
  Evidence for the pathway: by sequence model

Sub-pathway: UMP from uridine
Step 1 of 1: Uridine kinase, gene udk (VSAL_I2228), UniProt B6EIY7, EC 2.7.1.48
  uridine + ATP = UMP + ADP + H(+) [RHEA:16825]
  cytidine + ATP = CMP + ADP + H(+) [RHEA:24674]
  Location: Cytoplasm
  Evidence for the pathway: by sequence model
